The Coronavirus Orf6 (CV-Orf6) Family (TC 8.B.42)

Transporter Classification Database family. Class 8: Accessory Factors Involved in Transport; subclass 8.B: Ribosomally synthesized protein/peptide toxins/agonists that target channels and carriers.

The Coronavirus Orf6 (CV-Orf6) Family (formerly TC# 9.B.380) Proteins of this family are small (30 - 60 aas) and have a single TMS. They are exclusively from coronaviruses. Orf6 disrupts bidirectional nucleocytoplasmic transport by interacting with the host RAE1-NUP98 complex (Kato et al. 2021, Addetia et al. 2021). It also disrupts cell nuclear import complex formation by tethering karyopherin alpha 2 and karyopherin beta 1 to the membrane (Xia et al. 2020).

Retention of import factors at the ER/Golgi membrane leads to a loss of transport into the nucleus. It prevents STAT1 nuclear translocation in response to interferon signaling, thus blocking the expression of interferon stimulated genes that display multiple antiviral activities (Miorin et al. 2020). It suppresses IFN-beta production, possibly by blocking IRF3 nuclear translocation (Xia et al. 2020). SARS-CoV-2 ORF6 localization and interferon antagonism can be decoupled (Wong et al. 2022).